Caption: (). Reprinted with permission from Journal of the American Chemical Society.
Paper: Discovery of New Enzymatic Functions and Metabolic Pathways Using Genomic Enzymology Web Tools. Remi Zallot, et al. Curr Opin Biotechnol. ;69:77-90. PMC8238782, F4
Pathway figure: Catabolic pathway for L-ascorbate
